Pathway: L-arginine degradation via ADI pathway
Organism: Staphylococcus aureus (strain JH9)

Class: Amino-acid degradation

Sub-pathway: carbamoyl phosphate from L-arginine
Step 1 of 2: Arginine deiminase, gene arcA (SaurJH9_2659), UniProt A5IW62, EC 3.5.3.6
  L-arginine + H2O = L-citrulline + NH4(+) [RHEA:19597]
  Location: Cytoplasm
  Evidence for the pathway: by sequence model
